EPB41L4B (Homo sapiens): relations recorded in Comparative Toxicogenomics Database
Pathway Commons computed the links between genes from records about chemicals. Many just mean that two genes share a chemical or a treatment in the cited papers.

EPB41L4B has its expression controlled by INS [PMID 28628672]; NOG [PMID 27188386]; TGFB1 [PMID 30165855].
EPB41L4B is affected by (-)-epigallocatechin 3-gallate [PMID 22079256]; 17beta-estradiol [PMID 20660070, 30165855]; 17beta-hydroxy-5alpha-androstan-3-one [PMID 29581250]; 2,3,7,8-tetrachlorodibenzodioxine [PMID 20106945]; 3-isobutyl-1-methyl-7H-xanthine [PMID 28628672]; Aflatoxin B2 alpha [PMID 30157460]; Arsenic Trioxide [PMID 22521957]; CGP 52608 [PMID 28238834]; N(alpha)-methyl-L-tryptophan [PMID 31054353]; Selenium [PMID 19244175]; aflatoxin B1 [PMID 20106945]; aristolochic acid A [PMID 33212167]; benzo[a]pyrene [PMID 27901495, 32234424]; benzo[e]pyrene [PMID 30157460]; bisphenol A [PMID 28628672, 31601247]; cadmium atom [PMID 35301059]; caffeine [PMID 35688186]; calcitriol [PMID 26485663]; copper(II) sulfate [PMID 19549813]; dexamethasone [PMID 28628672]; dorsomorphin [PMID 27188386]; entinostat [PMID 26272509, 27188386]; fulvestrant [PMID 31601247]; indometacin [PMID 24737281, 28628672]; lead(0) [PMID 28903495].
EPB41L4B is affected by leflunomide [PMID 28988120]; methapyrilene [PMID 30157460]; methyl methanesulfonate [PMID 23649840]; nickel atom [PMID 24768652]; paracetamol [PMID 21420995, 29067470]; potassium chromate [PMID 22079256]; progesterone [PMID 20660070]; trichostatin A [PMID 24935251]; valproic acid [PMID 23179753, 24383497, 24935251, 26272509, 27188386, 28001369 and 1 more].
EPB41L4B is in a complex with RORA.